Organism: Homo sapiens
Source: CORUM
Cell line: HEK293 cells
Purification: bioluminescence resonance energy transfer
Reference: PMID 28392095

Subunits (2):
- KDR (kinase insert domain receptor): Vascular endothelial growth factor receptor 2; 2 copies
- VEGFA (vascular endothelial growth factor A): Vascular endothelial growth factor A, long form

Complex: KDR-VEGF189 complex
Binding of VEGFA to the receptor VEGFR2 (KDR) drives receptor dimerization and trans-phosphorylation and initiates downstream cytoplasmic signaling. L-VEGF189 is a splice variant of VEGFA.
Synonyms: VEGFA189-VEGFR2 complex
Functions: angiogenesis; cell surface receptor protein tyrosine kinase signaling pathway; vascular endothelial growth factor signaling pathway; vascular endothelial growth factor receptor signaling pathway
Drugs: The tyrosine kinase inhibitor axitinib is a selective inhibitor of VEGFR-1 (FLT1), -2 (KDR) and -3 (FLT4). Binding of axitinib to the kinase domain of VEGF receptors stabilizes an inactive conformation of the kinase, thus inhibiting signal transduction by VEGF (PMID: 19876699). The VEGFR2 tyrosine kinase inhibitor lenvatinib (E7080) is a potent inhibitor of angiogenesis via inhibition of VEGF/KDR and SCF/KIT signaling (PMID: 17943726; 25197551). Nintedanib (BIBF 1120) is a VEGFR2 (KDR)-kinase inhibitor. By binding to the ATP-binding site of VEGFR2 (KDR) VEGFR activation is blocked. Treatment of VEGF-stimulated endothelial cells with BIBF 1120 resulted in inhibition of cell proliferation and apoptosis and affects tumor vessel density and pericytes (PMID: 18559524; 25474320). Ramucirumab (IMC-1121B) is a fully humanized IgG1 monoclonal antibody, targeting the extracellular domain of VEGF receptor 2 (VEGFR2). (PMID: 23803182). By binding to VEGFR2 ramucirumab blocks the interaction with the VEGFR2 ligands, including VEGF-A, VEGF-C, and VEGF-D (PMID: 38239196), resulting in potent inhibition of VEGF signaling pathway (PMID: 16682007). Regorafenib (BAY 73-4506) inhibits VEGFR2 and VEGFR3 autophosphorylation in serum-deprived HuVECs and HuLECs following stimulation with VEGF-A or VEGF-C (PMID: 27734608; 24347491). Ranibizumab binds to all isoforms of VEGFA and inhibits the binding of VEGFR2 (KDR) to the ligand (PMID: 27234973). The monoclonal antibody bevacizumab binds to all isoforms of VEGFA and prevents the interaction with VEGFR-1 and VEGFR-2 to inhibit the activation of VEGFR signaling pathways that promote angiogenesis (PMID: 38239196; 27234973; 24445500). Brolucizumab binds to all isoforms of VEGF-A and blocks binding to VEGFR2. (PMID: 38239196; 31537892; 33197916). Faricimab is a bispecific heterodimeric antibody which binds simultanously to VEGF and to angiopoietin-2 (Ang-2) and prevents the interaction of VEGF with VEGFR2 as well as the interaction of Ang-2 with TIE2. Faricimab is designed for the treatment of ocular diseases (PMID: 38239196). Aflibercept forms a homogenous 1:1 complex with multiple VEGFR1 and VEGFR2 ligands, including VEGF-A, -B, -C, -D and PlGF thereby blocking not only the amino acids necessary for VEGFR1/R2 binding but also occludes the heparin-binding site on VEGF165 (PMID: 38239196; 27234973).
